Uridine
Gallus gallus, Comparative Toxicogenomics Database, MeSH D014529

Effects on cell and tissue processes:
- [Thiram affects ribonucleoside metabolic process] which results in decreased abundance of Uridine, in Heart (PMID 36288636)
